Pathway: AMP biosynthesis via de novo pathway
Organism: Francisella tularensis subsp. novicida (strain ATCC 15482 / CCUG 33449 / U112)

Class: Purine metabolism

Sub-pathway: AMP from IMP
Step 1 of 2: Adenylosuccinate synthetase, gene purA (FTN_0178), UniProt A0Q4C3, EC 6.3.4.4
  IMP + L-aspartate + GTP = N(6)-(1,2-dicarboxyethyl)-AMP + GDP + phosphate + 2 H(+) [RHEA:15753]
  Cofactors: Mg(2+)
  Location: Cytoplasm
  Function: Plays an important role in the de novo pathway of purine nucleotide biosynthesis. Catalyzes the first committed step in the biosynthesis of AMP from IMP.
  Evidence for the pathway: by sequence model
